methylthioacryloyl-CoA (cpd23930) in ModelSEED biochemistry

formula C25H36N7O17P3S2, charge -4, mass 867.0; SMILES CS/C=C/C(=O)SCCNC(=O)CCNC(=O)[C@H](O)C(C)(C)COP(=O)([O-])OP(=O)([O-])OC[C@H]1O[C@@H](n2cnc3c(N)ncnc32)[C@H](O)[C@@H]1OP(=O)([O-])[O-]; InChIKey ZGBNNHAIMKRDOC-CABWFRLRSA-J

Synonyms: 3-(methylsulfanyl)acryloyl-CoA; 3-(methylthio)acryloyl-CoA

MetaCyc CPD-13547; ChEBI 84994

Formed in:
- 3-S-methylthiopropionyl-CoA + ETF-Oxidized <=> methylthioacryloyl-CoA + ETF-Reduced (rxn47075)
- H+ + 3-S-methylthiopropionyl-CoA + oxidized [electron-transfer flavoprotein] <=> Reduced electron-transferring flavoprotein + methylthioacryloyl-CoA (rxn53337)
Consumed in:
- FADH2 + methylthioacryloyl-CoA => FAD + 3-S-methylthiopropionyl-CoA (rxn23010, EC 1.3.8.-)
- 2 H2O + methylthioacryloyl-CoA => CoA + CO2 + Acetaldehyde + MTTL (rxn23011, EC 3.1.2.-, 4.2.1.155)
- H2O + methylthioacryloyl-CoA <=> 3-hydroxy-3-(methylsulfanyl)propanoyl-CoA (rxn47512)